# DDB1+DDB2
Organism: Homo sapiens
Identifier: complex of Q16531_Q92466

Regulation collected from pathway and interaction resources:
Binding partners, no direction known: CETN2+RAD23B+XPC [SPIKE; PMID 15882621]

Intercellular roles and location: intracellular